iECO103_1326: Alternate Carbon Metabolism
Organism: Escherichia coli O103:H2 str. 12009
199 reactions and 175 genes.

- 1,4-alpha-D-glucan => Maltohexaose in the cytosol. Alpha-amylase, encoded by amyA [ECO103_2183].
- Maltose + Maltohexaose => D-Glucose + Maltoheptaose in the cytosol. Amylomaltase (maltohexaose) (EC 2.4.1.25), encoded by malQ [ECO103_4134].
- Acetyl-CoA + D-Glucose <=> 6-Acetyl-D-glucose + CoA in the cytosol. D-glucose O-acetyltransferase (EC 2.3.1.79), encoded by maa [ECO103_0435].
- D-Glucose <=> D-Fructose in the cytosol. Xylose isomerase (EC 5.3.1.5), encoded by xylA [ECO103_4669].
- ATP + D-Fructose => ADP + D-Fructose 6-phosphate + H+ in the cytosol. Hexokinase (D-fructose:ATP) (EC 2.7.1.1, 2.7.1.4), encoded by mak [ECO103_0369].
- Allulose 6-phosphate <=> D-Fructose 6-phosphate in the cytosol. Allulose 6-phosphate epimerase (EC 5.1.3.-), encoded by alsE [ECO103_4837].
- D-Fructose 6-phosphate + H2O => D-Fructose + Phosphate in the cytosol. D-fructose 6-phosphate phosphatase, encoded by ybiV [ECO103_0866].
- D-Mannitol 1-phosphate + NAD+ <=> D-Fructose 6-phosphate + H+ + NADH in the cytosol. Mannitol-1-phosphate 5-dehydrogenase (EC 1.1.1.17), encoded by mtlD [ECO103_4582].
- D-Mannose 6-phosphate <=> D-Fructose 6-phosphate in the cytosol. Mannose-6-phosphate isomerase (EC 5.3.1.8), encoded by manA [ECO103_1753].
- NAD+ + D-Sorbitol 6-phosphate <=> D-Fructose 6-phosphate + H+ + NADH in the cytosol. Sorbitol-6-phosphate dehydrogenase (EC 1.1.1.140), encoded by srlD [ECO103_3240].
- H2O + Maltoheptaose => D-Glucose + Maltohexaose in the cytosol. Maltodextrin glucosidase (maltoheptaose) (EC 3.2.1.20), encoded by malZ [ECO103_0377].
- H2O + Maltohexaose => D-Glucose + Maltopentaose in the cytosol. Maltodextrin glucosidase (maltohexaose) (EC 3.2.1.20), encoded by malZ [ECO103_0377].
- Maltose + Maltopentaose => D-Glucose + Maltohexaose in the cytosol. Amylomaltase (maltopentaose) (EC 2.4.1.25), encoded by malQ [ECO103_4134].
- Maltohexaose + Phosphate <=> D-Glucose 1-phosphate + Maltopentaose in the cytosol. Maltodextrin phosphorylase (maltohexaose) (EC 2.4.1.1), encoded by malP [ECO103_4135].
- Maltopentaose + Phosphate <=> D-Glucose 1-phosphate + Maltotetraose in the cytosol. Maltodextrin phosphorylase (maltopentaose) (EC 2.4.1.1), encoded by malP [ECO103_4135].
- Maltoheptaose + Phosphate <=> D-Glucose 1-phosphate + Maltohexaose in the cytosol. Maltodextrin phosphorylase (maltoheptaose) (EC 2.4.1.1), encoded by malP [ECO103_4135].
- D-Glucose 1-phosphate <=> D-Glucose 6-phosphate in the cytosol. Phosphoglucomutase (EC 5.4.2.2, 5.4.2.8, 5.4.2.5), encoded by yqaB [ECO103_3230] or pgm [ECO103_0685].
- Fructoselysine Phosphate + H2O <=> D-Glucose 6-phosphate + L-Lysine in the cytosol. Fructoselysine phosphate deglycase, encoded by frlB [ECO103_4090].
- D-Glucose 6-phosphate + UDPglucose => H+ + Alpha,alpha'-Trehalose 6-phosphate + UDP in the cytosol. Alpha,alpha-trehalose-phosphate synthase (UDP-forming) (EC 2.4.1.15), encoded by otsA [ECO103_2156].
- H2O + Alpha,alpha'-Trehalose 6-phosphate => D-Glucose 6-phosphate + D-Glucose in the cytosol. Trehalose-6-phosphate hydrolase (EC 3.2.1.93, 3.2.1.122), encoded by treC [ECO103_5035].
- H2O + Alpha,alpha'-Trehalose 6-phosphate => Phosphate + Trehalose in the cytosol. Trehalose-phosphatase (EC 3.1.3.12), encoded by otsB [ECO103_2157].
- H2O + Trehalose => 2 D-Glucose in the cytosol. Alpha,alpha-trehalase (EC 3.2.1.28), encoded by treF [ECO103_4247].
- Alpha-D-Galactose 1-phosphate + UDPglucose <=> D-Glucose 1-phosphate + UDPgalactose in the cytosol. UDPglucose--hexose-1-phosphate uridylyltransferase (EC 2.7.7.12), encoded by galT [ECO103_0746].
- UDPglucose <=> UDPgalactose in the cytosol. UDPglucose 4-epimerase (EC 5.1.3.2), encoded by galE [ECO103_0747].
- Maltose + Maltotetraose => D-Glucose + Maltopentaose in the cytosol. Amylomaltase (maltotetraose) (EC 2.4.1.25), encoded by malQ [ECO103_4134].
- H2O + Maltopentaose => D-Glucose + Maltotetraose in the cytosol. Maltodextrin glucosidase (maltopentaose) (EC 3.2.1.20, 3.2.1.74), encoded by malZ [ECO103_0377].
- H2O + Maltotetraose => D-Glucose + Maltotriose in the cytosol. Maltodextrin glucosidase (maltotetraose), encoded by malZ [ECO103_0377].
- Maltose + Maltotriose => D-Glucose + Maltotetraose in the cytosol. Amylomaltase (maltotriose) (EC 2.4.1.25), encoded by malQ [ECO103_4134].
- H2O + Maltotriose => D-Glucose + Maltose in the cytosol. Maltodextrin glucosidase (maltotriose) (EC 3.2.1.20), encoded by malZ [ECO103_0377].
- Acetyl-CoA + Maltose <=> Acetyl-maltose + CoA in the cytosol. Maltose O-acetyltransferase (EC 2.3.1.79), encoded by maa [ECO103_0435].
- 1,4-alpha-D-glucan => Maltohexaose in the periplasm. Alpha-amylase (periplasm), encoded by malS [ECO103_4663].
- Arbutin 6-phosphate + H2O => D-Glucose 6-phosphate + Hydroquinone in the cytosol. Arbutin 6-phosphate glucohydrolase (EC 3.2.1.86), encoded by bglA [ECO103_3477].
- N-acetylmuramate 6-phosphate + H2O => N-Acetyl-D-glucosamine 6-phosphate + D-Lactate in the cytosol. N-acetylmuramate 6-phosphate hydrolase (EC 4.2.1.126), encoded by murQ [ECO103_2946].
- N-Acetyl-D-glucosamine 6-phosphate + H2O => Acetate + D-Glucosamine 6-phosphate in the cytosol. N-acetylglucosamine-6-phosphate deacetylase (EC 3.5.1.25), encoded by nagA [ECO103_0673].
- D-Glucosamine 6-phosphate + H2O => D-Fructose 6-phosphate + Ammonium in the cytosol. Glucosamine-6-phosphate deaminase (EC 3.5.99.6), encoded by nagB [ECO103_0674].
- N-Acetyl-D-mannosamine 6-phosphate <=> N-Acetyl-D-glucosamine 6-phosphate in the cytosol. N-acetylmannosamine 6-phosphate epimerase (EC 5.1.3.9), encoded by nanE [ECO103_3964].
- D-Ribulose 5-phosphate <=> D-Arabinose 5-phosphate in the cytosol. Arabinose-5-phosphate isomerase (EC 5.3.1.13), encoded by kdsD [ECO103_3944] or gutQ [ECO103_3243].
- N-Acetylneuraminate => N-Acetyl-D-mannosamine + Pyruvate in the cytosol. N-Acetylneuraminate lyase (EC 4.1.3.3), encoded by nanA [ECO103_3966].
- N-Acetyl-D-mannosamine + ATP => N-Acetyl-D-mannosamine 6-phosphate + ADP + H+ in the cytosol. N-acetyl-D-mannosamine kinase (EC 2.7.1.60), encoded by nanK [ECO103_3963].
- 2-Dehydro-3-deoxy-D-galactonate 6-phosphate <=> Glyceraldehyde 3-phosphate + Pyruvate in the cytosol. 2-dehydro-3-deoxy-6-phosphogalactonate aldolase (EC 4.1.2.21, 4.1.2.55), encoded by dgoA [ECO103_4465].
- D-Tagatose 1,6-biphosphate <=> Dihydroxyacetone phosphate + Glyceraldehyde 3-phosphate in the cytosol. Tagatose-bisphosphate aldolase (EC 4.1.2.40), encoded by kbaZ [ECO103_3877] and kbaY [ECO103_3884].
- L-Fuculose 1-phosphate <=> Dihydroxyacetone phosphate + L-Lactaldehyde in the cytosol. L-fuculose 1-phosphate aldolase (EC 4.1.2.17), encoded by ygbL [ECO103_3276] or fucA [ECO103_3343].
- Glycerol 3-phosphate + NADP+ <=> Dihydroxyacetone phosphate + H+ + NADPH in the cytosol. Glycerol-3-phosphate dehydrogenase (NADP) (EC 1.1.1.94), encoded by gpsA [ECO103_4571].
- L-Rhamnulose 1-phosphate <=> Dihydroxyacetone phosphate + L-Lactaldehyde in the cytosol. Rhamnulose-1-phosphate aldolase (EC 4.1.2.19), encoded by rhaD [ECO103_4625].
- H2O + L-Lactaldehyde + NAD+ => 2 H+ + L-Lactate + NADH in the cytosol. Lactaldehyde dehydrogenase (EC 1.2.1.22), encoded by aldA [ECO103_1547].
- H+ + L-Lactaldehyde + NADH <=> (S)-Propane-1,2-diol + NAD+ in the cytosol. Lacaldehyde reductase (S-propane-1,2-diol forming) (EC 1.1.1.77), encoded by fucO [ECO103_3342].
- Methylisocitrate <=> Pyruvate + Succinate in the cytosol. Methylisocitrate lyase (EC 4.1.3.30), encoded by prpB [ECO103_0314].
- Propanoyl-CoA + Succinate => Propionate (n-C3:0) + Succinyl-CoA in the cytosol. Propanoyl-CoA: succinate CoA-transferase (EC 2.8.3.1), encoded by scpC.
- ATP + CoA + Propionate (n-C3:0) => ADP + Phosphate + Propanoyl-CoA in the cytosol. Acetate-CoA ligase (ADP-forming) (EC 6.2.1.13), encoded by acs [ECO103_4820].
- H2O + Oxaloacetate + Propanoyl-CoA => 2-Methylcitrate + CoA + H+ in the cytosol. 2-methylcitrate synthase (EC 2.3.3.5), encoded by prpC [ECO103_0315].
- 2-Methylcitrate => Cis-2-Methylaconitate + H2O in the cytosol. 2-methylcitrate dehydratase (EC 4.2.1.79), encoded by prpD [ECO103_0316].
- Cis-2-Methylaconitate + H2O <=> Methylisocitrate in the cytosol. 2-methylisocitrate dehydratase (EC 4.2.1.99), encoded by acnB [ECO103_0118].
- Phosphate + Propanoyl-CoA => CoA + Propanoyl phosphate in the cytosol. Phosphate acetyltransferase (EC 2.3.1.8, 2.3.1.222), encoded by pta [ECO103_2761].
- ADP + Propanoyl phosphate <=> ATP + Propionate (n-C3:0) in the cytosol. Propionate kinase (EC 2.7.2.15), encoded by tdcD [ECO103_3862].
- Succinyl-CoA => (S)-Methylmalonyl-CoA in the cytosol. Methylmalonyl-CoA mutase, encoded by yliK [ECO103_3491].
- H+ + (S)-Methylmalonyl-CoA => CO2 + Propanoyl-CoA in the cytosol. Methylmalonyl-CoA decarboxylase (EC 4.1.1.9, 4.1.1.41), encoded by scpB [ECO103_3493].
- Succinyl-CoA => (R)-Methylmalonyl-CoA in the cytosol. Methylmalonyl-CoA mutase (EC 5.4.99.2), encoded by yliK [ECO103_3491].
- Adenosine + H2O => Adenine + D-Ribose in the cytosol. Adenosine hydrolase (EC 3.2.2.8, 3.2.2.7, 3.2.2.1), encoded by rihC [ECO103_0031].
- ATP + D-Ribose => ADP + H+ + Alpha-D-Ribose 5-phosphate in the cytosol. Ribokinase (EC 2.7.1.15), encoded by rbsK [ECO103_4405].
- H2O + Alpha-D-Ribose 5-phosphate => Phosphate + D-Ribose in the cytosol. Ribose 5-phosphate phosphatase, encoded by ybiV [ECO103_0866].
- Alpha-D-Ribose 1-phosphate <=> Alpha-D-Ribose 5-phosphate in the cytosol. Phosphopentomutase (EC 5.4.2.7, 5.4.2.2), encoded by yhfW [ECO103_4098] or deoB [ECO103_5244].
- D-Glyceraldehyde + H+ + NADH <=> Glycerol + NAD+ in the cytosol. Alcohol dehydrogenase (glycerol) (EC 1.1.1.72, 1.1.1.21), encoded by frmA [ECO103_0338].
- Glycerol + NAD+ => Dihydroxyacetone + H+ + NADH in the cytosol. Glycerol dehydrogenase (EC 1.1.1.6), encoded by gldA [ECO103_4702].
- Dihydroxyacetone + Phosphoenolpyruvate => Dihydroxyacetone phosphate + Pyruvate in the cytosol. Dihydroxyacetone phosphotransferase (EC 2.7.1.121), encoded by dhaK [ECO103_1302] and dhaL [ECO103_1301] and dhaH [ECO103_1300] and ptsH [ECO103_2934] and ptsI [ECO103_2935].
- ATP + Glycerol => ADP + Glycerol 3-phosphate + H+ in the cytosol. Glycerol kinase (EC 2.7.1.30), encoded by glpK [ECO103_4602].
- Glycerol 3-phosphate + H2O => Glycerol + Phosphate in the cytosol. Glycerol-3-phosphatase (EC 3.1.3.2, 3.1.3.21), encoded by ybiV [ECO103_0866].
- H2O + NAD+ + Phenylacetaldehyde <=> 2 H+ + NADH + Phenylacetic acid in the cytosol. Aldehyde dehydrogenase (phenylacetaldehyde, NAD) (EC 1.2.1.5, 1.2.1.39), encoded by feaB [ECO103_1522].
- ATP + CoA + Phenylacetic acid => AMP + Phenylacetyl-CoA + Diphosphate in the cytosol. Phenylacetate-CoA ligase (EC 6.2.1.30), encoded by paaK [ECO103_1535].
- H+ + NADPH + O2 + Phenylacetyl-CoA => H2O + NADP+ + Ring 1,2-epoxyphenylacetyl-CoA in the cytosol. Ring 1,2-phenylacetyl-CoA epoxidase (NADPH), encoded by paaA [ECO103_1525] and paaB [ECO103_1526] and paaC [ECO103_1527] and paaD [ECO103_1528] and paaE [ECO103_1529].
- Ring 1,2-epoxyphenylacetyl-CoA <=> 2-oxepin-2(3H)-ylideneacetyl-CoA in the cytosol. Ring 1,2-epoxyphenylacetyl-CoA isomerase (oxepin-CoA forming), encoded by paaG [ECO103_1531].
- 2-oxepin-2(3H)-ylideneacetyl-CoA + 2 H2O + NADP+ => 3-oxo-5,6-dehydrosuberyl-CoA + 2 H+ + NADPH in the cytosol. Oxepin-CoA hydrolase/ 3-oxo-5,6-dehydrosuberyl-CoA semialdehyde dehydrogenase (NADP+), encoded by maoC [ECO103_1524].
- 3-oxo-5,6-dehydrosuberyl-CoA + CoA => 2,3-dehydroadipyl-CoA + Acetyl-CoA in the cytosol. 3-oxo-5,6-dehydrosuberyl-CoA thiolase (EC 2.3.1.223), encoded by paaG [ECO103_1531] and paaJ [ECO103_1534].
- 2,3-dehydroadipyl-CoA + H2O <=> (3S)-3-Hydroxyadipyl-CoA in the cytosol. 2,3-dehydroadipyl-CoA hydratase (EC 4.2.1.17), encoded by paaF [ECO103_1530].
- (3S)-3-Hydroxyadipyl-CoA + NAD+ <=> H+ + NADH + 3-Oxoadipyl-CoA in the cytosol. 3-hydroxyadipyl-CoA dehydrogenase (NAD+) (EC 1.1.1.35, 1.1.1.157), encoded by paaH [ECO103_1532].
- CoA + 3-Oxoadipyl-CoA => Acetyl-CoA + Succinyl-CoA in the cytosol. 3-oxoadipyl-CoA thiolase (EC 2.3.1.16, 2.3.1.174), encoded by paaJ [ECO103_1534].
- H2O + NADP+ + Propanal => 2 H+ + NADPH + Propionate (n-C3:0) in the cytosol. Aldehyde dehydrogenase (propanal, NADP), encoded by aldB [ECO103_4646].
- Butanal + H2O + NAD+ => Butyrate (n-C4:0) + 2 H+ + NADH in the cytosol. Aldehyde dehydrogenase (butanal, NAD), no gene assigned.
- D-Allose + ATP => ADP + D-Allose 6-phosphate + H+ in the cytosol. Allose kinase (EC 2.7.1.55), encoded by alsK [ECO103_4836].
- D-Allose 6-phosphate <=> Allulose 6-phosphate in the cytosol. Allose 6-phosphate isomerase (EC 5.3.1.6), encoded by rpiB [ECO103_4843].
- Allantoate + 2 H2O + 2 H+ => CO2 + 2 Ammonium + (-)-Ureidoglycolate in the cytosol. Allantoate amidohydrolase (EC 3.5.3.9), encoded by allC [ECO103_0488].
- NAD+ + (-)-Ureidoglycolate => H+ + NADH + Oxalureate in the cytosol. Ureidoglycolate dehydrogenase (EC 1.1.1.154, 1.1.1.350), encoded by allD [ECO103_0489].
- D-Altronate => 2-Dehydro-3-deoxy-D-gluconate + H2O in the cytosol. Altronate hydrolase (EC 4.2.1.7), encoded by uxaA [ECO103_3836].
- 2-Dehydro-3-deoxy-D-gluconate + ATP => 2-Dehydro-3-deoxy-D-gluconate 6-phosphate + ADP + H+ in the cytosol. 2-dehydro-3-deoxygluconokinase (EC 2.7.1.45, 2.7.1.178), encoded by kdgK [ECO103_4254].
- L-ascorbate-6-phosphate + H2O => 3-keto-L-gulonate-6-phosphate + H+ in the cytosol. L-ascorbate 6-phosphate lactonase (EC 3.1.1.-), encoded by ulaG [ECO103_4985].
- 3-keto-L-gulonate-6-phosphate + H+ => CO2 + L-Xylulose 5-phosphate in the cytosol. 3-keto-L-gulonate 6-phosphate decarboxylase (EC 4.1.1.85), encoded by ulaD [ECO103_4989] or sgbH [ECO103_4653].
- L-Xylulose 5-phosphate => L-Ribulose 5-phosphate in the cytosol. L-xylulose 5-phosphate 3-epimerase (EC 5.-.-.-, 5.1.3.22), encoded by ulaE [ECO103_4990].
- L-Ribulose 5-phosphate <=> D-Xylulose 5-phosphate in the cytosol. L-ribulose-phosphate 4-epimerase (EC 5.1.3.4), encoded by ulaF [ECO103_4991] or sgbE [ECO103_4651] or araD [ECO103_0062].
- L-Arabinose <=> L-Ribulose in the cytosol. L-arabinose isomerase (EC 5.3.1.4, 5.3.1.5), encoded by araA [ECO103_0063].
- ATP + L-Ribulose => ADP + H+ + L-Ribulose 5-phosphate in the cytosol. L-ribulokinase (L-ribulose) (EC 2.7.1.16), encoded by araB [ECO103_0064].
- Trans-Cinnamate + H+ + NADH + O2 => Cis-3-(3-carboxyethenyl)-3,5-cyclohexadiene-1,2-diol + NAD+ in the cytosol. Cinnamate dioxygenase (EC 1.14.12.19), encoded by hcaE [ECO103_3055] and hcaF and hcaC [ECO103_3060] and hcaD [ECO103_3062].
- Cis-3-(3-carboxyethenyl)-3,5-cyclohexadiene-1,2-diol + NAD+ => 2,3-dihydroxicinnamic acid + H+ + NADH in the cytosol. 2,3-dihydroxycinnamate dehydrogenase (EC 1.3.1.87), encoded by hcaB [ECO103_3061].
- 2,3-dihydroxicinnamic acid + O2 => H+ + 2-hydroxy-6-ketononatrienedioate in the cytosol. 2,3-dihydroxycinnamate 1,2-dioxygenase (EC 1.13.11.16), encoded by mhpB [ECO103_0330].
- H2O + 2-hydroxy-6-ketononatrienedioate => Fumarate + H+ + 2-Oxopent-4-enoate in the cytosol. 2-hydroxy-6-ketononotrienedioate hydrolase (EC 3.7.1.14), encoded by mhpC [ECO103_0331].
- H2O + 2-Oxopent-4-enoate => 4-Hydroxy-2-oxopentanoate in the cytosol. 2-oxopent-4-enoate hydratase (EC 4.2.1.80), encoded by mhpD [ECO103_0332].
- 4-Hydroxy-2-oxopentanoate => Acetaldehyde + Pyruvate in the cytosol. 4-hydroxy-2-oxopentanoate aldolase (EC 4.1.3.39, 4.1.2.n4), encoded by mhpE [ECO103_0334].
- Acetaldehyde + H2O + NAD+ => Acetate + 2 H+ + NADH in the cytosol. Aldehyde dehydrogenase (acetaldehyde, NAD) (EC 1.2.1.3, 1.2.1.5), encoded by puuC [ECO103_1464].
- Acetaldehyde + H2O + NADP+ => Acetate + 2 H+ + NADPH in the cytosol. Aldehyde dehydrogenase (acetaldehyde, NADP) (EC 1.2.1.4, 1.2.1.-, 1.2.1.5), encoded by aldB [ECO103_4646].
- 3-hydroxycinnamic acid + H+ + NADH + O2 => 2,3-dihydroxicinnamic acid + H2O + NAD+ in the cytosol. 3-hydroxycinnamate hydroxylase (EC 1.14.13.127), encoded by mhpA [ECO103_0329].
- 3-(3-hydroxy-phenyl)propionate + H+ + NADH + O2 => 3-(2,3-Dihydroxyphenyl)propanoate + H2O + NAD+ in the cytosol. 3-(3-hydroxy-phenyl)propionate hydroxylase (EC 1.14.13.127), encoded by mhpA [ECO103_0329].
- 3-(2,3-Dihydroxyphenyl)propanoate + O2 => H+ + 2-Hydroxy-6-oxonona-2,4-diene-1,9-dioate in the cytosol. 2,3-dihydroxypheylpropionate 1,2-dioxygenase (EC 1.13.11.16), encoded by mhpB [ECO103_0330].
- H2O + 2-Hydroxy-6-oxonona-2,4-diene-1,9-dioate => H+ + 2-Oxopent-4-enoate + Succinate in the cytosol. 2-hydroxy-6-ketonona-2,4-dienedioic acid hydrolase (EC 3.7.1.14), encoded by mhpC [ECO103_0331].
- Cytidine + H2O => Cytosine + D-Ribose in the cytosol. Cytidine hydrolase (EC 3.2.2.3, 3.2.2.8), encoded by rihB [ECO103_2637] or rihA [ECO103_0658] or rihC [ECO103_0031].
- 2,3-diaminopropionate + H2O => 2 Ammonium + Pyruvate in the cytosol. 2,3-diaminopropionate amonnia lyase (EC 4.3.1.15), encoded by ygeX [ECO103_3446].
- Diacetylchitobiose-6-phosphate + H2O => N-Acetyl-D-glucosamine 6-phosphate + N-Acetyl-D-glucosamine in the cytosol. Diacetylchitobiose-6-phosphate hydrolase, encoded by chbF [ECO103_1927].
- 2,3-Dioxo-L-gulonate + H+ + NADH => 3-Dehydro-L-gulonate + NAD+ in the cytosol. 2,3 dioxo-L-gulonate reductase (EC 1.1.1.130), encoded by yiaK [ECO103_4659].
- 3-Dehydro-L-gulonate + ATP => 3-keto-L-gulonate-6-phosphate + ADP + H+ in the cytosol. 3-keto-L-gulonate kinase (EC 2.7.1.53), encoded by lyx [ECO103_4654].
- D-tartrate => H2O + Oxaloacetate in the cytosol. D(-)-tartrate dehydratase (EC 4.2.1.81), encoded by fumA [ECO103_1752].
- L-Fucose <=> L-fuculose in the cytosol. L-fucose isomerase (EC 5.3.1.3), encoded by fucI [ECO103_3345].
- ATP + L-fuculose => ADP + L-Fuculose 1-phosphate + H+ in the cytosol. L-fuculokinase (EC 2.7.1.51), encoded by fucK [ECO103_3346].
- ATP + D-Fructose 1-phosphate => ADP + D-Fructose 1,6-bisphosphate + H+ in the cytosol. Fructose-1-phosphate kinase (EC 2.7.1.56), encoded by fruK [ECO103_2643].
- Psicoselysine <=> Fructoselysine in the cytosol. Fructoselysine 3-epimerase, encoded by frlC [ECO103_4091].
- ATP + Fructoselysine => ADP + Fructoselysine Phosphate + H+ in the cytosol. Fructoselysine Kinase, encoded by frlD [ECO103_4092].
- 6,7-Dihydropteridine + 3 H+ + NADPH => NADP+ + 5,6,7,8-tetrahydropteridine in the cytosol. Dihydropteridine reductase (EC 1.5.1.34), encoded by nfnB [ECO103_0583]. Closed in the default model.
- D-Galactarate => 5-Dehydro-4-deoxy-D-glucarate + H2O in the cytosol. Galactarate dehydratase (EC 4.2.1.42), encoded by garD [ECO103_3873].
- 5-Dehydro-4-deoxy-D-glucarate => 2-Hydroxy-3-oxopropanoate + Pyruvate in the cytosol. 5-dehydro-4-deoxyglucarate aldolase (EC 4.1.2.20), encoded by garL [ECO103_3871].
- Hydroxypyruvate <=> 2-Hydroxy-3-oxopropanoate in the cytosol. Hydroxypyruvate isomerase (EC 5.3.1.22), encoded by hyi [ECO103_0481].
- 2-Hydroxy-3-oxopropanoate + H+ + NADH <=> (R)-Glycerate + NAD+ in the cytosol. Tartronate semialdehyde reductase (EC 1.1.1.60), encoded by glxR [ECO103_0482] or garR [ECO103_3870].
- L-Galactonate + NAD+ => H+ + NADH + D-Tagaturonate in the cytosol. L-galactonate oxidoreductase (EC 1.1.1.), encoded by yjjN [ECO103_5142].
- D-Galacturonate <=> D-Tagaturonate in the cytosol. Glucuronate isomerase (D-galacturonate) (EC 5.3.1.12), encoded by uxaC [ECO103_3837].
- D-Altronate + NAD+ <=> H+ + NADH + D-Tagaturonate in the cytosol. Tagaturonate reductase (EC 1.1.1.58), encoded by uxaB [ECO103_1651].
- D-Galactonate => 2-Dehydro-3-deoxy-D-galactonate + H2O in the cytosol. Galactonate dehydratase (EC 4.2.1.140, 4.2.1.6), encoded by dgoD [ECO103_4466].
- 2-Dehydro-3-deoxy-D-galactonate + ATP => 2-Dehydro-3-deoxy-D-galactonate 6-phosphate + ADP + H+ in the cytosol. 2-dehydro-3-deoxygalactonokinase (EC 2.7.1.58, 2.7.1.178), encoded by dgoK [ECO103_4464].
- 6,7-Dihydropteridine + 3 H+ + NADH => NAD+ + 5,6,7,8-tetrahydropteridine in the cytosol. Dihydropteridine reductase (NADH) (EC 1.5.1.34), encoded by nfnB [ECO103_0583]. Closed in the default model.
- Glycerol 2-phosphate + H2O => Glycerol + Phosphate in the cytosol. Glycerol-2-phosphate phosphatase (EC 3.1.3.19), encoded by suhB [ECO103_3050].
- Glycerol 2-phosphate + H2O => Glycerol + Phosphate in the periplasm. Glycerol 2-phosphate phosphatase (periplasmic) (EC 3.1.3.19), encoded by aphA [ECO103_4805].
- Beta D-Galactose => D-Galactose in the periplasm. Aldose-1-epimerase (EC 5.1.3.3), encoded by galM [ECO103_0744].
- H2O + Melibiose => D-Galactose + D-Glucose in the cytosol. A-galactosidase (melibiose) (EC 3.2.1.22), encoded by melA [ECO103_4871].
- ATP + D-Galactose <=> ADP + Alpha-D-Galactose 1-phosphate + H+ in the cytosol. Galactokinase (EC 2.7.1.6), encoded by wcaK [ECO103_2524] or galK [ECO103_0745].
- 2,5-diketo-D-gluconate + H+ + NADPH => 2-Dehydro-L-gulonate + NADP+ in the cytosol. 2,5-diketo-D-gluconate reductase, encoded by dkgB [ECO103_0201] or dkgA [ECO103_3694].
- 2-Dehydro-L-gulonate + H+ + NADH => D-Gluconate + NAD+ in the cytosol. 2-Dehydro-L-gulonate reductase to gluconate (NADH), encoded by tiaE [ECO103_4681].
- ATP + D-Gluconate => 6-Phospho-D-gluconate + ADP + H+ in the cytosol. Gluconokinase (EC 2.7.1.12), encoded by gntK [ECO103_4159].
- 2-Dehydro-L-gulonate + H+ + NADPH => D-Gluconate + NADP+ in the cytosol. 2-Dehydro-L-gulonate reductase to gluconate (NADPH), encoded by tiaE [ECO103_4681].
- 2-Dehydro-L-gulonate + H+ + NADH => L-Idonate + NAD+ in the cytosol. 2-dehydro-L-gulonate reductase (NADH), encoded by tiaE [ECO103_4681].
- 2-Dehydro-L-gulonate + H+ + NADPH => L-Idonate + NADP+ in the cytosol. 2-dehydro-L-gulonate reductase (NADPH), encoded by tiaE [ECO103_4681].
- 2,5-diketo-D-gluconate + H+ + NADH => 5-Dehydro-D-gluconate + NAD+ in the cytosol. 2,5-diketo-D-gluconate reductase (NADH), encoded by tiaE [ECO103_4681].
- 2,5-diketo-D-gluconate + H+ + NADPH => 5-Dehydro-D-gluconate + NADP+ in the cytosol. 2,5-diketo-D-gluconate reductase (NADPH) (EC 1.1.1.215), encoded by tiaE [ECO103_4681].
- D-Glucarate => 5-Dehydro-4-deoxy-D-glucarate + H2O in the cytosol. Glucarate dehydratase (EC 4.2.1.40), encoded by gudX [ECO103_3331] or gudD [ECO103_3330].
- Galactitol 1-phosphate + NAD+ <=> H+ + NADH + D-Tagatose 6-phosphate in the cytosol. Galactitol-1-phosphate dehydrogenase (EC 1.1.1.251), encoded by gatD [ECO103_2565].
- ATP + D-Tagatose 6-phosphate => ADP + H+ + D-Tagatose 1,6-biphosphate in the cytosol. Phosphofructokinase (EC 2.7.1.11, 2.7.1.144, 2.7.1.56), encoded by pfkA [ECO103_4612].
- H+ + Hydroxypyruvate + NADH => (R)-Glycerate + NAD+ in the cytosol. Hydroxypyruvate reductase (NADH) (EC 1.1.1.26, 1.1.1.29, 1.1.1.81), encoded by ycdW [ECO103_1078] or tiaE [ECO103_4681].
- H+ + Hydroxypyruvate + NADPH => (R)-Glycerate + NADP+ in the cytosol. Hydroxypyruvate reductase (NADPH) (EC 1.1.1.79, 1.1.1.81), encoded by ycdW [ECO103_1078] or tiaE [ECO103_4681].
- D-Glucuronate <=> D-Fructuronate in the cytosol. Glucuronate isomerase (D-glucuronate) (EC 5.3.1.12), encoded by uxaC [ECO103_3837].
- D-Mannonate + NAD+ <=> D-Fructuronate + H+ + NADH in the cytosol. Mannonate oxidoreductase (EC 1.1.1.57), encoded by uxuB [ECO103_5104].
- H2O + Lactose => D-Galactose + D-Glucose in the cytosol. B-galactosidase (EC 3.2.1.23, 3.2.1.108), encoded by lacZ [ECO103_0326].
- H2O + Lactose => D-Galactose + D-Glucose in the periplasm. B-galactosidase (EC 3.2.1.23, 3.2.1.108), encoded by bglX [ECO103_2608].
- L-Lyxose => L-Xylulose in the cytosol. Lyxose isomerase (EC 5.3.1.-), encoded by rhaA [ECO103_4624].
- ATP + L-Xylulose => ADP + H+ + L-Xylulose 5-phosphate in the cytosol. L-xylulokinase (EC 2.7.1.53), encoded by araB [ECO103_0064] or lyx [ECO103_4654].
- D-Malate + NAD+ => CO2 + NADH + Pyruvate in the cytosol. Malate decarboxylating oxidoreductase (decarboxylating) (EC 1.1.1.83), encoded by yeaU [ECO103_1989].
- H2O + 2(alpha-D-Mannosyl-6-phosphate)-D-glycerate => (R)-Glycerate + D-Mannose 6-phosphate in the cytosol. 2-O-alpha-mannosyl-6-phosphate-D-glycerate hydrolase (EC 3.2.1.170), encoded by mngB [ECO103_0726].
- H2O + D-Mannose 6-phosphate => D-Mannose + Phosphate in the cytosol. Mannose 6-phosphate phosphatase, encoded by ybiV [ECO103_0866].
- ATP + D-Mannose => ADP + H+ + D-Mannose 6-phosphate in the cytosol. Hexokinase (D-mannose:ATP) (EC 2.7.1.1, 2.7.1.7), no gene assigned.
- D-Mannose 1-phosphate <=> D-Mannose 6-phosphate in the cytosol. Phosphomannomutase (EC 5.4.2.8), encoded by cpsG [ECO103_2527].
- D-Mannonate => 2-Dehydro-3-deoxy-D-gluconate + H2O in the cytosol. D-mannonate hydrolyase (EC 4.2.1.8), encoded by uxuA [ECO103_5103].
- 2-Oxobutanoate + CoA => Formate + Propanoyl-CoA in the cytosol. 2-Oxobutanoate formate lyase (EC 2.3.1.54), encoded by ((pflA [ECO103_0945] and tdcE [ECO103_3861]) and yfiD [ECO103_3158]) or (pflA [ECO103_0945] and tdcE [ECO103_3861]).
- Formyl-CoA(4-) + Oxalate <=> Formate + Oxalyl-CoA in the cytosol. Formyl-CoA Transferase (EC 2.8.3.16), encoded by frc [ECO103_2899].
- H+ + Oxalyl-CoA => CO2 + Formyl-CoA(4-) in the cytosol. Oxalyl-CoA decarboxylase (EC 4.1.1.8), encoded by oxc [ECO103_2898].
- 6 H2O + Myo-Inositol hexakisphosphate => Myo-Inositol + 6 Phosphate in the periplasm. Phytase (periplasm), encoded by appA [ECO103_1025].
- 2-Phosphoglycolate + H2O => Glycolate + Phosphate in the cytosol. Phosphoglycolate phosphatase (EC 3.1.3.18), encoded by gph [ECO103_4103].
- Glycolate + Ubiquinone-8 => Glyoxylate + Ubiquinol-8 in the cytosol. Glycolate oxidase, encoded by glcD [ECO103_3656] and glcF [ECO103_3654] and glcE [ECO103_3655].
- Glycolate + Menaquinone 8 => Glyoxylate + Menaquinol 8 in the cytosol. Glycolate oxidase, encoded by glcD [ECO103_3656] and glcF [ECO103_3654] and glcE [ECO103_3655].
- 2-Demethylmenaquinone 8 + Glycolate => 2-Demethylmenaquinol 8 + Glyoxylate in the cytosol. Glycolate oxidase, encoded by glcD [ECO103_3656] and glcF [ECO103_3654] and glcE [ECO103_3655].
- ATP + Alpha-D-Ribose 1-phosphate => ADP + H+ + D-Ribose 1,5-bisphosphate in the cytosol. Ribose 1-phosphokinase, no gene assigned.
- ATP + D-Ribose 1,5-bisphosphate => ADP + 5-Phospho-alpha-D-ribose 1-diphosphate in the cytosol. Ribose-1,5-bisphosphokinase (EC 2.7.4.23), encoded by phnN [ECO103_4847].
- H2O + Alpha-D-Ribose 5-phosphate => Phosphate + D-Ribose in the periplasm. Ribose 5-phosphate phosphatase, encoded by aphA [ECO103_4805].
- L-Rhamnose <=> L-Rhamnulose in the cytosol. L-rhamnose isomerase (EC 5.3.1.14), encoded by rhaA [ECO103_4624].
- ATP + L-Rhamnulose => ADP + H+ + L-Rhamnulose 1-phosphate in the cytosol. Rhamnulokinase (EC 2.7.1.5), encoded by rhaB [ECO103_4623].
- L-tartrate => H2O + Oxaloacetate in the cytosol. L(+)-tartrate dehydratase (EC 4.2.1.32), encoded by ttdA [ECO103_3741] and ttdB [ECO103_3742].
- 2-Oxoglutarate + O2 + Taurine => Aminoacetaldehyde + CO2 + H+ + Sulfite + Succinate in the cytosol. Taurine dioxygenase (EC 1.14.11.17), encoded by tauD [ECO103_0347].
- 2-Deoxy-D-ribose 1-phosphate <=> 2-Deoxy-D-ribose 5-phosphate in the cytosol. Phosphopentomutase 2 (deoxyribose) (EC 5.4.2.7), encoded by deoB [ECO103_5244].
- 2-Deoxy-D-ribose 5-phosphate => Acetaldehyde + Glyceraldehyde 3-phosphate in the cytosol. Deoxyribose-phosphate aldolase (EC 4.1.2.4), encoded by deoC [ECO103_5242].
- H2O + Trehalose => 2 D-Glucose in the periplasm. Alpha,alpha-trehalase (periplasm) (EC 3.2.1.28), encoded by treA [ECO103_1299].
- H2O + UDP-N-acetyl-D-galactosamine => N-Acetyl-D-galactosamine 1-phosphate + 2 H+ + UMP in the periplasm. UDP-N-acetyl-D-galactosamine pyrophosphohydrolase (periplasm) (EC 3.6.1.45), encoded by ushA [ECO103_0456].
- N-Acetyl-D-galactosamine 1-phosphate + H2O => N-Acetyl-D-galactosamine + Phosphate in the periplasm. N-acetyl-D-galactosamine 1-phosphatase (periplasm) (EC 3.1.3.10), no gene assigned.
- H2O + UDP-N-acetyl-D-glucosamine => N-Acetyl-D-glucosamine 1-phosphate + 2 H+ + UMP in the periplasm. UDP-N-acetyl-D-glucosamine pyrophosphohydrolase (periplasm) (EC 3.6.1.45), encoded by ushA [ECO103_0456].
- N-Acetyl-D-glucosamine 1-phosphate + H2O => N-Acetyl-D-glucosamine + Phosphate in the periplasm. N-acetyl-D-glucosamine 1-phosphatase (periplasm) (EC 3.1.3.10), no gene assigned.
- H2O + UDPgalactose => Alpha-D-Galactose 1-phosphate + 2 H+ + UMP in the periplasm. UDPgalactose pyrophosphohydrolase (EC 3.6.1.45), encoded by ushA [ECO103_0456].
- Alpha-D-Galactose 1-phosphate + H2O => D-Galactose + Phosphate in the periplasm. D-galactose 1-phosphatase (EC 3.1.3.94), encoded by agp [ECO103_1048].
- H+ + NADH + O2 + Phenylpropanoate => Cis-3-(3-carboxyethyl)-3,5-cyclohexadiene-1,2-diol + NAD+ in the cytosol. Phenylpropanoate Dioxygenase (EC 1.14.12.19), encoded by hcaE [ECO103_3055] and hcaF and hcaC [ECO103_3060] and hcaD [ECO103_3062].
- Cis-3-(3-carboxyethyl)-3,5-cyclohexadiene-1,2-diol + NAD+ => 3-(2,3-Dihydroxyphenyl)propanoate + H+ + NADH in the cytosol. 2,3-dihydroxyphenylpropionate dehydrogenase (EC 1.3.1.87), encoded by hcaB [ECO103_3061].
- H2O + UDPglucose => D-Glucose 1-phosphate + 2 H+ + UMP in the periplasm. UDPglucose pyrophosphohydrolase (EC 3.6.1.8, 3.6.1.45, 3.6.1.9), encoded by ushA [ECO103_0456].
- H2O + UDP-D-glucuronate => D-Glucuronate 1-phosphate + 2 H+ + UMP in the periplasm. UDP-D-glucuronate pyrophosphohydrolase (periplasm), encoded by ushA [ECO103_0456].
- D-Glucuronate 1-phosphate + H2O => D-Glucuronate + Phosphate in the periplasm. Glucuronate 1-phosphate phosphatase (periplasm), no gene assigned.
- D-Xylose <=> D-Xylulose in the cytosol. Xylose isomerase (EC 5.3.1.5), encoded by xylA [ECO103_4669].
- ATP + D-Xylulose => ADP + H+ + D-Xylulose 5-phosphate in the cytosol. Xylulokinase (EC 2.7.1.17), encoded by araB [ECO103_0064] or xylB [ECO103_4670].
- H2O + Uridine => D-Ribose + Uracil in the cytosol. Uridine hydrolase (EC 3.2.2.3), encoded by rihB [ECO103_2637] or rihA [ECO103_0658] or rihC [ECO103_0031].
- ATP + D-Tagatose-1-phosphate => ADP + H+ + D-Tagatose 1,6-biphosphate in the cytosol. D Tagatose 1 phosphate kinase, encoded by pfkB [ECO103_1915].
- Chitobiose-6-phosphate + H2O => N-Acetyl-D-glucosamine 6-phosphate + N-Acetyl-D-glucosamine in the cytosol. Chitobiose-6-phosphate hydrolase, encoded by chbF [ECO103_1927]. Closed in the default model.
- 2-Hydroxyhepta-2-4-dienedioate + H2O => 2,4-Dihydroxyhept-2-enedioate in the cytosol. 2hh24dd hydratase, encoded by hpaH [ECO103_5132].
- 2-Hydroxyhepta-2-4-dienedioate + H2O <=> 2,4-Dihydroxyhept-2-enedioate in the cytosol. 2hh24dd hydratase, encoded by hpaH [ECO103_5132].
- H2O + Salicin => 2-(Hydroxymethyl)phenol + D-Glucose in the cytosol. Salicin hydrolase (EC 3.2.1.21), encoded by ECO103_1664.
- H2O + Sucrose => D-Fructose + D-Glucose in the cytosol. Sucrose hydrolyzing enzyme (EC 3.2.1.26, 3.2.1.10, 2.4.1.9, 2.4.1.10, 3.2.1.48, 3.2.1.20, 2.4.1.4), encoded by ECO103_2888.
- Cellobiose 6 phosphate => D-Glucose 6-phosphate + D-Glucose in the cytosol. Cellobiose hydrolase (EC 3.2.1.86), encoded by ECO103_1664.
- Cellobiose => 2 D-Glucose in the cytosol. Cellobiose hydrolase (EC 3.2.1.21, 3.2.1.74), encoded by ECO103_1664.
- D Arabinose <=> D-Ribulose in the cytosol. L-fucose isomerase (EC 5.3.1.3), encoded by fucI [ECO103_3345].
- N Acetyl D galactosamine 6 phosphate => D-Tagatose 6-phosphate in the cytosol. Galactosamine-6-phosphate isomerase, encoded by agaI [ECO103_3888].
- Gamma-glutamyl-gamma-butyraldehyde + H2O + NADP+ <=> Gamma-glutamyl-gamma aminobutyric acid + 2 H+ + NADPH in the cytosol. Gamma-glutamyl-gamma aminobutyric acid dehydrogenase (EC 1.2.1.-), encoded by puuC [ECO103_1464].
- Gamma-glutamyl-gamma aminobutyric acid + H2O => 4-Aminobutanoate + L-Glutamate in the cytosol. Gamma-glutamyl-gamma-aminobutyric acid hydrolase (EC 3.5.1.94), encoded by puuD [ECO103_1462].
- ATP + L-Glutamate + Putrescine => ADP + Gamma-glutamyl-putrescine + H+ + Phosphate in the cytosol. Gamma glutamyl putrescine synthase (EC 6.3.1.11), encoded by puuA [ECO103_1461].
- Gamma-glutamyl-putrescine + H2O + O2 => Gamma-glutamyl-gamma-butyraldehyde + Hydrogen peroxide + Ammonium in the cytosol. Gamma glutamyl putrescine oxidase, encoded by puuB [ECO103_1465].

Genes: lyx, amyA, malS, bglA, acs, paaJ, murQ, kdsD, gutQ, nanA, rihC, frmA, nagA, feaB, puuC, aldB, alsK, rpiB, allC, uxaA, alsE, malQ, nanE, nanK, ulaG, araA, tiaE, hcaE, hcaF, hcaC, hcaD, mhpA, rihB, rihA, dgoK, ygeX, kdgK, dgoA, chbF, yiaK, paaF, deoC, fumA, dhaK, dhaL, dhaH, ptsH, ptsI, ybiV, hcaB, mhpB, fucI, fucK, ygbL, fucA, frc, fruK, frlB, frlC, frlD, nfnB, garD, yjjN, dgoD, suhB, aphA, wcaK, galK, galM, melA, gpsA, nagB, agp, puuD, dkgB, dkgA, puuB, puuA, maa, garL, gudX, gudD, gldA, glcD, glcF, glcE, gatD, glpK, gntK, mhpC, mhpE, hyi, ycdW, uxaC, ulaD, sgbH, lacZ, bglX, aldA, fucO, rhaA, mtlD, yeaU, manA, uxuB, mngB, prpD, prpB, prpC, acnB, malZ, malP, scpB, yliK, uxuA, paaH, mhpD, oxc, maoC, paaG, pflA, tdcE, yfiD, paaA, paaB, paaC, paaD, paaE, paaK, mak, pfkA, appA, gph, yqaB, pgm, tdcD, cpsG, pta, phnN, rbsK, araB, ulaF, sgbE, araD, rhaB, rhaD, scpC, srlD, uxaB, ttdA, ttdB, tauD, yhfW, deoB, treC, otsB, otsA, treF, kbaZ, kbaY, treA, glxR, garR, ushA, galE, galT, xylA, xylB, allD, ulaE, pfkB, hpaH, ECO103_1664, ECO103_2888, agaI